Proposed optimal pathway for home dialysis ending.Note
Optimization of Dialysis Modality Transitions for Improved Patient Care. Benoit Imbeault, et al. Can J Kidney Health Dis. 2019;6:2054358119882664. PMC6798163, F2

Proposed optimal pathway for home dialysis ending.Note. CKD = chronic kidney disease; CHD = conventional hemodialysis; HHD = home hemodialysis; PD = peritoneal dialysis; aPD = assisted peritoneal dialysis.
